Branched-chain amino acid catabolic process 2(Mouse)
GO-CAM causal activity model. Organism: Mus musculus.

Activities:
1. branched-chain-amino-acid:2-oxoglutarate transaminase activity, enabled by Bcat1 [PMID 14755340]
   2-oxoglutarate(2-) + unnamed entity => L-glutamate(1-) + unnamed entity
   occurs in: cytosol [PMID 14755340]
   part of: L-valine catabolic process [PMID 14755340]
   is causally upstream of, positive effect (+) step 8 (protein-containing complex branched-chain 2-oxo acid dehydrogenase activity)
2. [3-methyl-2-oxobutanoate dehydrogenase (acetyl-transferring)] kinase activity, enabled by Bckdk [PMID 16875466, PMID 9611264]
   ATP(4-) + Bckdha => ADP(3-) [PMID 16875466]
   occurs in: mitochondrial matrix
   part of: negative regulation of amino acid metabolic process [PMID 16875466]
   directly negatively regulates (-) step 8 (protein-containing complex branched-chain 2-oxo acid dehydrogenase activity) [PMID 16875466]
3. protein serine/threonine phosphatase activity, enabled by Ppm1k [PMID 19411760]
   water + Bckdha => hydrogenphosphate [PMID 19411760]
   occurs in: mitochondrial matrix [PMID 17374715]
   part of: positive regulation of amino acid metabolic process [PMID 19411760]
   directly positively regulates (+) step 8 (protein-containing complex branched-chain 2-oxo acid dehydrogenase activity) [PMID 19411760]
4. branched-chain amino acid transmembrane transporter activity, enabled by Slc25a44 [PMID 31435015]
   ends in: mitochondrial matrix
   occurs in: mitochondrial inner membrane [PMID 31435015]
   part of: branched-chain amino acid transport [PMID 31435015]
   primary input: L-alpha-amino acid zwitterion
   starts from: cytosol
   is causally upstream of step 5 (Bcat2 branched-chain-amino-acid:2-oxoglutarate transaminase activity)
5. branched-chain-amino-acid:2-oxoglutarate transaminase activity, enabled by Bcat2 [PMID 14755340]
   2-oxoglutarate(2-) => L-glutamate(1-)
   occurs in: mitochondrial matrix [PMID 14755340]
   part of: L-valine catabolic process [PMID 14755340]
   provides input for step 8 (protein-containing complex branched-chain 2-oxo acid dehydrogenase activity)
6. methylmalonate-semialdehyde dehydrogenase (acylating, NAD+) activity, enabled by Aldh6a1 [PMID 7527207]
   coenzyme A(4-) + NAD(1-) + 2-methyl-3-oxopropanoate => hydron + propionyl-CoA + carbon dioxide + NADH(2-)
   occurs in: mitochondrial matrix [PMID 14651853]
   part of: L-valine catabolic process [PMID 7527207]
7. 3-hydroxyisobutyrate dehydrogenase activity, enabled by Hibadh [PMID 26950361, PMID 8824301]
   3-hydroxyisobutyrate + NAD(1-) => hydron + 2-methyl-3-oxopropanoate + NADH(2-)
   occurs in: mitochondrial matrix [PMID 40140560]
   part of: L-valine catabolic process [PMID 26950361, PMID 7527207]
   provides input for step 6 (Aldh6a1 methylmalonate-semialdehyde dehydrogenase (acylating, NAD+) activity)
8. branched-chain 2-oxo acid dehydrogenase activity, enabled by protein-containing complex (made of Bckdha, Bckdhb) [PMID 31435015, PMID 9611264]
   coenzyme A(4-) + NAD(1-) => carbon dioxide + NADH(2-)
   occurs in: mitochondrial matrix [PMID 9611264]
   part of: L-valine catabolic process [PMID 31435015]
   provides input for step 9 (Dbt dihydrolipoamide branched chain acyltransferase activity)
9. dihydrolipoamide branched chain acyltransferase activity, enabled by Dbt [PMID 16579849]
   occurs in: mitochondrial matrix [PMID 16579849]
   part of: L-valine catabolic process [PMID 16579849]
   is causally upstream of, positive effect (+) step 11 (Acad8 acyl-CoA dehydrogenase activity)
   provides input for step 10 (Dld dihydrolipoyl dehydrogenase (NADH) activity)
10. dihydrolipoyl dehydrogenase (NADH) activity, enabled by Dld [PMID 9405644]
   occurs in: mitochondrial matrix [PMID 15356189]
   provides input for step 8 (protein-containing complex branched-chain 2-oxo acid dehydrogenase activity)
11. acyl-CoA dehydrogenase activity, enabled by Acad8 [PMID 12359132]
   isobutyryl-CoA + FAD(3-) => methacrylyl-CoA + FADH2(2-)
   occurs in: mitochondrial matrix [PMID 21659959]
   part of: L-valine catabolic process [PMID 11013134, PMID 21659959]
   provides input for step 12 (Echs1 enoyl-CoA hydratase activity)
12. enoyl-CoA hydratase activity, enabled by Echs1 [PMID 40714655]
   water + methacrylyl-CoA => (S)-3-hydroxyisobutyryl-CoA
   occurs in: mitochondrial matrix [PMID 35962613]
   part of: L-valine catabolic process [PMID 38915588]
   provides input for step 13 (Hibch 3-hydroxyisobutyryl-CoA hydrolase activity)
13. 3-hydroxyisobutyryl-CoA hydrolase activity, enabled by Hibch [PMID 26950361, PMID 7527207]
   water + (S)-3-hydroxyisobutyryl-CoA => 3-hydroxyisobutyrate + coenzyme A(4-)
   occurs in: mitochondrial matrix [PMID 31409769]
   part of: L-valine catabolic process [PMID 26950361]
   provides input for step 7 (Hibadh 3-hydroxyisobutyrate dehydrogenase activity)

Gene products: Acad8, Aldh6a1, Bcat1, Bcat2, Bckdha, Bckdhb, Bckdk, Dbt, Dld, Echs1, Hibadh, Hibch, Ppm1k, Slc25a44